CFAP95 (Homo sapiens): relations recorded in Comparative Toxicogenomics Database
Gene-to-gene relations here were derived automatically, often by joining two papers through a shared chemical. They need not mean that one gene acts on the other.

CFAP95 has its expression controlled by NOG [PMID 27188386].
CFAP95 is affected by 5-aza-2'-deoxycytidine [PMID 23300844]; benzo[a]pyrene [PMID 27901495]; cisplatin [PMID 23300844]; dorsomorphin [PMID 27188386]; entinostat [PMID 26272509, 27188386]; methylmercury chloride [PMID 27188386]; panobinostat [PMID 27188386]; trichostatin A [PMID 24935251]; valproic acid [PMID 23179753, 24383497, 24935251, 25192806, 25979313, 26272509 and 2 more]; vorinostat [PMID 27188386].